MetaCyc pathway: superpathway of L-asparagine biosynthesis

2 reactions in ModelSEED biochemistry, ordered through shared intermediates.

1. rxn00340 | L-aspartate:ammonia ligase (AMP-forming) | ATP + NH3 + L-Aspartate <=> PPi + AMP + H+ + L-Asparagine | EC 6.3.1.1, 6.3.5.4
2. rxn00416 | L-aspartate:L-glutamine amido-ligase (AMP-forming) | H2O + ATP + L-Aspartate + L-Glutamine <=> PPi + AMP + L-Glutamate + H+ + L-Asparagine | EC 6.3.5.4

Classes: L-asparagine Biosynthesis; Proteinogenic Amino Acid Biosynthesis; Amino Acid Biosynthesis

Contains: L-asparagine biosynthesis I; L-asparagine biosynthesis II